One subsystem of OptFlux repository model iTZ479, a genome-scale metabolic model of Thermotoga maritima MSB8: 15 reactions and 10 genes.

reaction | equation | compartment | EC | gene rule | PMID
beta-glucosidase | cellobiose + H2O → 2 D-Glucose | cytoplasm | 3.2.1.21, 3.2.1.74 | TM_0025 or TM_0076 | -
D-Fructose 1-phosphate D-glyceraldehyde-3-phosphate-lyase | D-Fructose 1-phosphate ⇌ Dihydroxyacetone phosphate + D-Glyceraldehyde | cytoplasm | 4.1.2.13 | TM_0273 | -
Sedoheptulose 1,7-bisphosphate D-glyceraldehyde-3-phosphate-lyase | Sedoheptulose 1,7-bisphosphate ⇌ Dihydroxyacetone phosphate + D-Erythrose 4-phosphate | cytoplasm | 4.1.2, 4.1.2.13 | TM_0273 | -
fructose-1-phosphate kinase reversible | ATP + D-Fructose 1-phosphate → ADP + D-Fructose 1,6-bisphosphate + H+ | cytoplasm | 2.7.1.56 | TM_0828 | -
alpha-fucosidase, cytosol | H2O + PA6 → L-Fucose + de-Fuc form of PA6 | cytoplasm | - | TM_0306 | -
L-fucose isomerase | L-Fucose ⇌ L-fuculose | cytoplasm | 5.3.1.3 | TM_0307 | -
alpha-fucosidase, cytosol | H2O + keratan sulfate I → L-Fucose + keratan sulfate I, degradation product 1 | cytoplasm | - | TM_0306 | -
aldose 1-epimerase (galactose) | beta D-Galactose → D-Galactose | cytoplasm | 5.1.3.3 | TM_0282 | -
aldose 1-epimerase | alpha D-glucose ⇌ beta D-glucose | cytoplasm | 5.1.3.3 | TM_0282 | -
aldose 1-epimerase (glucose) | beta D-glucose → D-Glucose | cytoplasm | - | TM_0282 | -
hexokinase (D-fructose:ATP) | ATP + D-Fructose → ADP + D-Fructose 6-phosphate + H+ | cytoplasm | 2.7.1.1, 2.7.1.4 | TM_0296 | -
phosphoglucomutase | D-Glucose 1-phosphate ⇌ D-Glucose 6-phosphate | cytoplasm | 5.4.2.2, 5.4.2.5, 5.4.2.8 | - | -
phosphopentomutase | alpha-D-Ribose 1-phosphate ⇌ alpha-D-Ribose 5-phosphate | cytoplasm | 5.4.2, 5.4.2.2, 5.4.2.7 | TM_0167 | -
phosphopentomutase 2 (deoxyribose) | 2-Deoxy-D-ribose 1-phosphate ⇌ 2-Deoxy-D-ribose 5-phosphate | cytoplasm | 5.4.2.7 | TM_0167 | -
L-ribulose-phosphate 4-epimerase | L-Ribulose 5-phosphate ⇌ D-Xylulose 5-phosphate | cytoplasm | 5.1.3.4 | TM_0283 | -

Subsystem: Carbohydrate Metabolism